# TMIGD3
Organism: Homo sapiens
Protein name: Transmembrane domain-containing protein TMIGD3

Ligands in cell-cell communication lists:
ENTPD1 (Ectonucleoside triphosphate diphosphohydrolase 1): listed by CellChatDB (via LIANA), CellChatDB v2, Cellinker (via LIANA), LIANA consensus, NicheNet v2; CD39 signalling; cell-cell contact; PMID 21677139